tetramethrin
Homo sapiens, Comparative Toxicogenomics Database, MeSH C009424

Tetramethrin results in decreased expression of mRNA:
- AR, FOLH1, NKX3-1 (PMID 12711008)

Tetramethrin binds to protein:
- BRCA1, SHBG (PMID 32278787)

Tetramethrin results in increased expression of mRNA:
- KLK3, TMPRSS2 (PMID 12711008)

Tetramethrin results in decreased activity of protein:
- KCNH2 (PMID 28551711)

Tetramethrin results in increased activity of protein:
- NR1I2 (PMID 19249324)

Interactions in context:
- tetramethrin results in decreased activity of [Dihydrotestosterone results in increased activity of AR protein] (PMID 16621434)
- CES2 protein inhibits the reaction [tetramethrin results in increased activity of NR1I2 protein] (PMID 19249324)
- CES2 protein results in increased metabolism of tetramethrin (PMID 19249324)
- CYP3A4 protein results in increased metabolism of tetramethrin (PMID 19249324)
- [Diethylhexyl Phthalate co-treated with butylparaben co-treated with tetramethrin co-treated with propylparaben] results in increased activity of NR3C1 protein (PMID 25448277)
- [Diethylhexyl Phthalate co-treated with butylparaben co-treated with tetramethrin] results in increased activity of NR3C1 protein (PMID 25448277)
- [tetramethrin co-treated with propylparaben] results in increased activity of NR3C1 protein (PMID 25448277)

Effects on cell and tissue processes:
- tetramethrin results in increased positive regulation of intracellular estrogen receptor signaling pathway, in Mammary Glands, Human, Cell Line (PMID 25449125)
